[amino-group carrier protein]-C-terminal-gamma-(L-glutamyl-5-semialdehyde)-L-glutamate (cpd42439) in ModelSEED biochemistry

Formed in:
- 2-Oxoglutarate + [amino-group carrier protein]-C-terminal-gamma-(L-ornithyl)-L-glutamate <=> L-Glutamate + [amino-group carrier protein]-C-terminal-gamma-(L-glutamyl-5-semialdehyde)-L-glutamate (rxn53347)
Consumed in:
- NADP + Phosphate + [amino-group carrier protein]-C-terminal-gamma-(L-glutamyl-5-semialdehyde)-L-glutamate <=> NADPH + H+ + [amino-group carrier protein]-C-terminal-gamma-(5-phospho-L-glutamyl)-L-glutamate (rxn53346)